CPM protein (gene CPM, UniProt A7MBD9, BMDBP02420)

Organism: Bos taurus
Type: enzyme
General function: Amino acid transport and metabolism

Associated metabolites:
Zinc